Pathway figure: Integrative Analyses Reveal the Physiological and Molecular Role of Prohexadione Calcium in Regulating Salt Tolerance in Rice
Paper: Integrative Analyses Reveal the Physiological and Molecular Role of Prohexadione Calcium in Regulating Salt Tolerance in Rice. Rui Deng, et al. Int J Mol Sci. 2024 Aug;25(16). PMC11354818, F9
Candidate Homo sapiens genes, from OCR of the figure and alias matching: MAPK1, MAPK3, MAPK11, MAPK12, MAPK13, MAPK14, MAPK8, MAPK9, MAPK10, MAP3K2, MAP2K2, MAP2K1, MKKS, MKS1, SLC44A4, MAP2K4, LMAN2L, MAP2K3, TMEM37, EBF2, EBF1, DUSP4, CD200

Caption: Enrichment of ISPCM/IS differentially expressed genes into the MAPK plant signaling pathway
